Pathway figure: Anticancer mode of action of melittin on the essential molecular targets in different carcinomas
Paper: An Updated Review Summarizing the Anticancer Efficacy of Melittin from Bee Venom in Several Models of Human Cancers. Pratibha Pandey, et al. Nutrients. 2023 Jul;15(14). PMC10385528, F3
Text mining of the figure suggests these Homo sapiens genes: BAX, CCND1, STAT3, MMP2

Caption: Anticancer mode of action of melittin on the essential molecular targets in different carcinomas. Melittin exerts its anticancer effects by inducing apoptosis, cell cycle arrest, modulation of the oncogenic signaling pathway, inhibiting metastasis, and promoting chemo/radio sensitivity. The vital molecular targets associated with melittin’s growth inhibitory and apoptotic inducing potential are Bax, Bcl-2, caspases, Akt, HIF-α, NF-kB, Wnt, STAT3, MMPs, VEGF, and TNF-α
